Kim2021 - Development of a Genome-Scale Metabolic Model and Phenome Analysis of the Probiotic Escherichia coli Strain Nissle 1917 (BioModels BIOMD0000001062): Amino sugar and nucleotide sugar metabolism
Organism: Escherichia coli
29 reactions and 26 genes.
The model assigns no subsystems; reactions are grouped by the KEGG pathway of their KEGG reaction, so a group may be only a fragment of its pathway.

reaction | equation | compartment | EC | gene rule | PMID
HEX4: Hexokinase (D-mannose:ATP) | D-Mannose + ATP -> ADP + H+ + D-Mannose 6-phosphate | cytosol | 2.7.1.1, 2.7.1.7 | - | -
MAN6PI: Mannose-6-phosphate isomerase | D-Mannose 6-phosphate <-> D-Fructose 6-phosphate | cytosol | 5.3.1.8 | manA | -
PMANM: Phosphomannomutase | D-Mannose 1-phosphate <-> D-Mannose 6-phosphate | cytosol | 5.4.2.8 | cpsG | -
PGAMT: Phosphoglucosamine mutase | D-Glucosamine 1-phosphate <-> D-Glucosamine 6-phosphate | cytosol | 5.4.2.10 | glmM | -
G6PDA: Glucosamine-6-phosphate deaminase | D-Glucosamine 6-phosphate + H2O -> D-Fructose 6-phosphate + Ammonium | cytosol | 3.5.99.6 | nagB | -
UAGCVT: UDP-N-acetylglucosamine 1-carboxyvinyltransferase | Phosphoenolpyruvate + UDP-N-acetyl-D-glucosamine -> UDP-N-acetyl-3-O-(1-carboxyvinyl)-D-glucosamine + Phosphate | cytosol | 2.5.1.7 | murA | -
UAPGR: UDP-N-acetylenolpyruvoylglucosamine reductase | H+ + NADPH + UDP-N-acetyl-3-O-(1-carboxyvinyl)-D-glucosamine -> UDP-N-acetylmuramate + NADP+ | cytosol | 1.3.1.98 | murB | -
UAG2E: UDP-N-acetylglucosamine 2-epimerase | UDP-N-acetyl-D-glucosamine <-> UDP-N-acetyl-D-mannosamine | cytosol | 5.1.3.14 | wecB | -
UACMAMO: UDP-N-acetyl-D-mannosamine oxidoreductase | H2O + 2 NAD+ + UDP-N-acetyl-D-mannosamine -> UDP-N-acetyl-D-mannosaminouronate + 3 H+ + 2 NADH | cytosol | 1.1.1.336 | wecC | -
ACM6PH: N-acetylmuramate 6-phosphate hydrolase | N-acetylmuramate 6-phosphate + H2O -> D-Lactate + N-Acetyl-D-glucosamine 6-phosphate | cytosol | 4.2.1.126 | murQ | -
AGDC: N-acetylglucosamine-6-phosphate deacetylase | N-Acetyl-D-glucosamine 6-phosphate + H2O -> Acetate + D-Glucosamine 6-phosphate | cytosol | 3.5.1.25 | nagA | -
AMANAPEr: N-acetylmannosamine 6-phosphate epimerase | N-Acetyl-D-mannosamine 6-phosphate <-> N-Acetyl-D-glucosamine 6-phosphate | cytosol | 5.1.3.9 | nanE | -
MAN1PT2: Mannose-1-phosphate guanylyltransferase (GDP) | GDP + H+ + D-Mannose 1-phosphate -> GDP-D-mannose + Phosphate | cytosol | 2.7.7.22 | cpsB | -
GMAND: GDP-D-mannose dehydratase | GDP-D-mannose -> GDP-4-dehydro-6-deoxy-D-mannose + H2O | cytosol | 4.2.1.47 | gmd | -
ACNML: N-Acetylneuraminate lyase | N-Acetylneuraminate -> N-Acetyl-D-mannosamine + Pyruvate | cytosol | 4.1.3.3 | nanA | -
AMANK: N-acetyl-D-mannosamine kinase | N-Acetyl-D-mannosamine + ATP -> N-Acetyl-D-mannosamine 6-phosphate + ADP + H+ | cytosol | 2.7.1.60 | nanK | -
ACGAMK: N-acetylglucosamine kinase | N-Acetyl-D-glucosamine + ATP -> N-Acetyl-D-glucosamine 6-phosphate + ADP + H+ | cytosol | 2.7.1.59 | nagK | -
GALKr: Galactokinase | ATP + D-Galactose <-> ADP + Alpha-D-Galactose 1-phosphate + H+ | cytosol | 2.7.1.6 | galK | -
UGLT: UDPglucose--hexose-1-phosphate uridylyltransferase | Alpha-D-Galactose 1-phosphate + UDPglucose <-> UDPgalactose + D-Glucose 1-phosphate | cytosol | 2.7.7.12 | galT | -
GLGC: Glucose-1-phosphate adenylyltransferase | D-Glucose 1-phosphate + ATP + H+ -> ADPglucose + Diphosphate | cytosol | 2.7.7.27 | glgC | -
GALUi: UTP-glucose-1-phosphate uridylyltransferase (irreversible) | D-Glucose 1-phosphate + H+ + UTP -> Diphosphate + UDPglucose | cytosol | 2.7.7.9, 2.7.7.64 | galU | -
UDPG4E: UDPglucose 4-epimerase | UDPglucose <-> UDPgalactose | cytosol | 5.1.3.2 | galE | -
UDPGD: UDPglucose 6-dehydrogenase | H2O + 2 NAD+ + UDPglucose -> UDP-D-glucuronate + 3 H+ + 2 NADH | cytosol | 1.1.1.22 | ugd | -
UDPGDC: UDP-glucuronate C-4'' decarboxylase | NAD+ + UDP-D-glucuronate -> UDP-4-keto-pyranose + CO2 + NADH | cytosol | 1.1.1.305 | arnA | -
UDPKAAT: UDP-4''-ketopentose:UDP-4-amino-4-deoxy-L-arabinose aminotransferase | L-Glutamate + UDP-4-keto-pyranose <-> Uridine 5''-diphospho-{beta}-4-deoxy-4-amino-L-arabinose + 2-Oxoglutarate | cytosol | 2.6.1.87 | arnB | -
ULA4NFT: UDP-L-Ara4N formyltransferase | 10-Formyltetrahydrofolate + Uridine 5''-diphospho-{beta}-4-deoxy-4-amino-L-arabinose -> Uridine 5''-diphospho-{beta}-4-deoxy-4-formamido-L-arabinose + H+ + 5,6,7,8-Tetrahydrofolate | cytosol | 2.1.2.13 | arnA | -
UAG4Ei_copy2: UDP-N-acetylglucosamine 4-epimerase | UDP-N-acetyl-D-glucosamine -> UDP-N-acetyl-D-galactosamine | cytosol | 5.1.3.7, 5.1.3.2 | C_RS12150 | -
UAG4Ei_copy1: UDP-N-acetylglucosamine 4-epimerase | UDP-N-acetyl-D-glucosamine -> UDP-N-acetyl-D-galactosamine | cytosol | 5.1.3.7, 5.1.3.2 | C_RS12150 | -
MAN1PT: Mannose 1 phosphate guanylyltransferase | GTP + H+ + D-Mannose 1-phosphate -> GDP-D-mannose + Diphosphate | cytosol | 2.7.7.13 | ECOLIN_RS12000 or cpsB | -